MNXR144686: Phosphatidic acid synthase (Ecoli)

Reaction: 50 1,2-diacyl-sn-glycerol 3-phosphate + 100 ACP = 5 (Z)-tetradec-7-enoyl-[acyl-carrier protein] + 7 Hexadecenoyl-ACP + 50 sn-glycerol 3-phosphate + 36 O-(S-hexadecanoylpantetheine-4'-phosphoryl)-L-serine residue + 2 myristoyl-[acyl-carrier protein] + 50 Oleoyl-[acyl-carrier protein]
Not balanced or not checked.
Compounds:
- 1,2-diacyl-sn-glycerol 3-phosphate (MNXM1107828; seedM:cpd11422), C5H5O8P*2, charge -2, SMILES [*]C(=O)OCC(COP(=O)([O-])[O-])OC([*])=O
- ACP (MNXM740696; seedM:cpd11493)
- (Z)-tetradec-7-enoyl-[acyl-carrier protein] (MNXM1469; chebi:76519), C14H25OS*, charge 0, SMILES [*]SC(=O)CCCCC/C=C\CCCCCC
- Hexadecenoyl-ACP (MNXM162372; seedM:cpd15239)
- sn-glycerol 3-phosphate (MNXM66; chebi:57597), C3H7O6P, charge -2, SMILES O=P([O-])([O-])OC[C@H](O)CO
- O-(S-hexadecanoylpantetheine-4'-phosphoryl)-L-serine residue (MNXM728537; chebi:78483), C30H55N3O9PS*2, charge -1, SMILES [*]N[C@@H](COP(=O)([O-])OCC(C)(C)[C@@H](O)C(=O)NCCC(=O)NCCSC(=O)CCCCCCCCCCCCCCC)C([*])=O
- myristoyl-[acyl-carrier protein] (MNXM728548; chebi:50651), C14H27OS*, charge 0, SMILES [*]SC(=O)CCCCCCCCCCCCC
- Oleoyl-[acyl-carrier protein] (MNXM728703; keggC:C01203), C18H33OS*, charge 0, SMILES [*]SC(=O)CCCCCCC/C=C\CCCCCCCC

The same reaction in each source database:
- ModelSEED rxn10109 (Phosphatidic acid synthase (Ecoli); PASYN_EC): Glycerol-3-phosphate + 0.04 Myristoyl-ACP + Octadecenoyl-ACP + 0.14 Hexadecenoyl-ACP + 0.72 Palmitoyl-ACP + 0.1 Tetradecenoyl-ACP = 1,2-diacyl-sn-glycerol 3-phosphate + 2 ACP
